A KEGG module

Reaction steps:
1) Lactosylceramide => Lc3Cer. UDP-N-acetyl-D-glucosamine + Lactosylceramide <=> UDP + Lc3Cer (R05971, EC 2.4.1.206); catalysed by beta-1,3-N-acetylglucosaminyltransferase 5 (B3GNT5, K03766). Genes: human B3GNT5.
2) Lc3Cer => Paragloboside. UDP-D-galactose + Lc3Cer <=> UDP + Paragloboside (R05977, EC 2.4.1.275, 2.4.1.-); catalysed by beta-1,4-galactosyltransferase 1 (B4GALT1, K07966), beta-1,4-galactosyltransferase 2 (B4GALT2, K07967), beta-1,4-galactosyltransferase 3 (B4GALT3, K07968), beta-1,4-galactosyltransferase 4 (B4GALT4, K07969). Genes: human B4GALT1, B4GALT2, B4GALT3, B4GALT4.

Required orthologs, block by block:
1) beta-1,3-N-acetylglucosaminyltransferase 5 (B3GNT5, K03766)
2) beta-1,4-galactosyltransferase 1 (B4GALT1, K07966) or beta-1,4-galactosyltransferase 2 (B4GALT2, K07967) or beta-1,4-galactosyltransferase 3 (B4GALT3, K07968) or beta-1,4-galactosyltransferase 4 (B4GALT4, K07969)

Logical definition:
K03766 (K07966,K07967,K07968,K07969)

Organisms with the complete set:
* 476 genomes: Animals 476
* Including Homo sapiens (human), Mus musculus (house mouse)

The module described above: Glycosphingolipid biosynthesis, neolacto-series, LacCer => nLc4Cer
KEGG module M00071
Class: Pathway modules > Glycan metabolism > Glycan biosynthesis

Pathways:
* Glycosphingolipid biosynthesis - lacto and neolacto series (map00601)
* Metabolic pathways (map01100)
